Pyridoxine 5'-phosphate biosynthesis in Geobacter sp. (strain M21)

Class: Cofactor biosynthesis

Sub-pathway: pyridoxine 5'-phosphate from D-erythrose 4-phosphate
Step 5 of 5: Pyridoxine 5'-phosphate synthase, gene pdxJ (GM21_1600), UniProt C6E5P6, EC 2.6.99.2
  3-amino-2-oxopropyl phosphate + 1-deoxy-D-xylulose 5-phosphate = pyridoxine 5'-phosphate + phosphate + 2 H2O + H(+) [RHEA:15265]
  Location: Cytoplasm
  Evidence for the pathway: by sequence model
